Methoxamine hydrochloride (JAN)
KEGG drug D01020
Also called: Vasoxyl (TN)

## Properties
- Formula: C11H17NO3. HCl
- Exact mass: 247.0975
- Mol weight: 247.72

## Efficacy
- Antihypotensive, alpha1-Adrenergic receptor agonist

## Targets
- ADRA1

## Pathways of the targets
- Calcium signaling pathway (hsa04020)
- Neuroactive ligand-receptor interaction (hsa04080)
- Adrenergic signaling in cardiomyocytes (hsa04261)
- Vascular smooth muscle contraction (hsa04270)

## Class
- Cardiovascular agent
- DG01703  Cardiotonic
- DG01702  Phenethylamine cardiotonic
- DG01456  Adrenergic receptor agonist
- DG01450  alpha-Adrenergic receptor agonist
- DG01448  alpha1-Adrenergic receptor agonist

## Classification
- Anatomical Therapeutic Chemical (ATC) classification > C CARDIOVASCULAR SYSTEM > C01 CARDIAC THERAPY > C01C CARDIAC STIMULANTS EXCL. CARDIAC GLYCOSIDES > C01CA Adrenergic and dopaminergic agents > C01CA10 Methoxamine
- Drug groups > Cardiovascular agent > DG01703  Cardiotonic > DG01702  Phenethylamine cardiotonic > DG00219  Methoxamine
- Drug groups > Cardiovascular agent > DG01456  Adrenergic receptor agonist > DG01450  alpha-Adrenergic receptor agonist > DG01448  alpha1-Adrenergic receptor agonist > DG00219  Methoxamine
- Target-based classification of drugs > G Protein-coupled receptors > Rhodopsin family > Adrenaline > ADRA1

## Comment
- Phenethylamine derivative
- ATC code: C01CA10
- Chemical structure group: DG00219

## Cross-references
- CAS: 61-16-5
- PubChem: 7848083
- ChEBI: 6840
- LigandBox: D01020
- J-GLOBAL: J231.276J
